Causal activity model. Organism: Homo sapiens.

1. intracellularly cGMP-activated cation channel activity, enabled by intracellular cyclic nucleotide activated cation channel complex (made of CNGA3, CNGB3) [direct assay: PMID 12815043]
   calcium(2+) (located in extracellular region) + sodium(1+) (located in extracellular region) => calcium(2+) (located in cytoplasmic side of plasma membrane) + sodium(1+) (located in cytoplasmic side of plasma membrane) [PMID 12815043]
   occurs in: photoreceptor outer segment membrane (part of retinal cone cell) [GO_REF:0000024]
   part of: visual perception [PMID 10958649, PMID 11536077, PMID 15712225]
   small-molecule activator (+): 3',5'-cyclic GMP(1-)
2. G protein-coupled photoreceptor activity, enabled by OPN1MW3 [sequence similarity: GO_REF:0000024]
   input: GNAT2 [GO_REF:0000024]
   occurs in: cone photoreceptor disc membrane (part of retinal cone cell) [GO_REF:0000024]
   part of: transducin-mediated opsin signaling pathway (part of absorption of visible light (part of visual perception)) [GO_REF:0000024]
   small-molecule activator (+): all-trans-retinal
   directly positively regulates (+) step 3 (GNAT2 G protein activity) [author statement supported by traceable reference: PMID 31097585]
3. G protein activity, enabled by GNAT2 [mutant phenotype: PMID 12077706]
   occurs in: cone photoreceptor disc membrane (part of retinal cone cell) [PMID 2534964]
   part of: transducin-mediated opsin signaling pathway (part of visual perception) [PMID 12077706]
   directly negatively regulates (-) step 4 (PDE6H enzyme inhibitor activity) [mutant phenotype: PMID 12077706]
4. enzyme inhibitor activity, enabled by PDE6H (part of membrane protein complex) [sequence similarity: GO_REF:0000024]
   occurs in: cone photoreceptor disc membrane (part of retinal cone cell) [GO_REF:0000024]
   part of: transducin-mediated opsin signaling pathway (part of visual perception) [GO_REF:0000024]
   directly negatively regulates (-) step 5 (PDE6C 3',5'-cyclic-GMP phosphodiesterase activity) [sequence similarity: GO_REF:0000024]
5. 3',5'-cyclic-GMP phosphodiesterase activity, enabled by PDE6C [direct assay: PMID 21127010]
   3',5'-cyclic GMP(1-) => guanosine 5'-monophosphate(2-) [PMID 21127010]
   occurs in: cone photoreceptor disc membrane (part of retinal cone cell) [GO_REF:0000024]
   part of: transducin-mediated opsin signaling pathway (part of visual perception) [PMID 21127010]

Gene products: CNGA3, CNGB3, GNAT2, OPN1MW3, PDE6C, PDE6H

Model: Green light signaling mediated by OPN1MW3 photoreceptor via G-alpha-t (transducin)_Visual perception (Human)